SEED subsystem: CBSS-251221.1.peg.1863

Functional roles, each with the reactions it catalyses.

UDP-3-O-[3-hydroxymyristoyl] N-acetylglucosamine deacetylase (EC 3.5.1.108)
  H2O + UDP-3-O-(beta-hydroxymyristoyl)-N-acetylglucosamine <=> Acetate + UDP-3-O-(beta-hydroxymyristoyl)-D-glucosamine (rxn03146)
Phosphoribosylaminoimidazole-succinocarboxamide synthase (EC 6.3.2.6)
  ATP + L-Aspartate + 5'-Phosphoribosyl-4-carboxy-5-aminoimidazole => ADP + Phosphate + 2 H+ + SAICAR (rxn03147)

Class: Clustering-based subsystems